MNXR166158: vitamin-K-epoxide reductase (warfarin-insensitive)

Reaction: 2,3-epoxyphylloquinone (MNXM1370934) + L-1,4-dithiothreitol (MNXM735884) = 3-hydroxy-2-methyl-3-phytyl-2,3-dihydro-1,4-naphthoquinone (MNXM4333) + oxidized dithiothreitol (MNXM733098)
Mass and charge balanced.
Compounds:
- 2,3-epoxyphylloquinone (MNXM1370934; chebi:15759), C31H46O3, charge 0, SMILES C/C(=C\CC12OC1(C)C(=O)C1=C(C=CC=C1)C2=O)CCC[C@H](C)CCC[C@H](C)CCCC(C)C
- L-1,4-dithiothreitol (MNXM735884; chebi:42106), C4H10O2S2, charge 0, SMILES O[C@@H](CS)[C@@H](O)CS
- 3-hydroxy-2-methyl-3-phytyl-2,3-dihydro-1,4-naphthoquinone (MNXM4333; chebi:18298), C31H48O3, charge 0, SMILES C/C(=C\CC1(O)C(=O)C2=C(C=CC=C2)C(=O)C1C)CCC[C@H](C)CCC[C@H](C)CCCC(C)C
- oxidized dithiothreitol (MNXM733098; chebi:41837), C4H8O2S2, charge 0, SMILES O[C@@H]1CSSC[C@H]1O
EC numbers: 1.17.4.5 (vitamin-K-epoxide reductase (warfarin-insensitive))

The same reaction in each source database:
- Rhea 21560: 3-hydroxy-2-methyl-3-phytyl-2,3-dihydro-1,4-naphthoquinone + oxidized dithiothreitol = 1,4-dithiothreitol + 2,3-epoxyphylloquinone
